lactose and galactose degradation I (MetaCyc pathway; reactions matched in BKMS-react)

1. lactose 6-phosphate + H2O = D-glucose + D-galactose 6-phosphate
   enzyme: 6-phospho-beta-galactosidase (EC 3.2.1.85)
   note: natural substrates
   ids: KEGG R03256,R06110; MetaCyc LACTOSE6P-HYDROXY-RXN; BRENDA BS392449
2. D-Galactose 6-phosphate = D-tagatose 6-phosphate
   enzyme: galactose-6-phosphate isomerase (EC 5.3.1.26)
   note: natural substrates
   ids: KEGG R03240; MetaCyc LACTOSE-6-PHOSPHATE-ISOMERASE-RXN; SABIO-RK 559; BRENDA BR233
3. ATP + D-tagatose 6-phosphate = ADP + D-tagatose 1,6-bisphosphate
   enzyme: 6-phosphofructokinase (EC 2.7.1.11) [Homo sapiens PFKL, PFKM, PFKP; Mus musculus Pfkl, Pfkm, Pfkp; Saccharomyces cerevisiae S288C PFK1, PFK2; Escherichia coli K-12 pfkA, pfkB; Arabidopsis thaliana PFK1, PFK2, PFK3, PFK4, PFK5, PFK6, PFK7; Bacillus subtilis subsp. subtilis str. 168 pfkA]; tagatose-6-phosphate kinase (EC 2.7.1.144); 1-phosphofructokinase (EC 2.7.1.56) [Escherichia coli K-12 fruK; Bacillus subtilis subsp. subtilis str. 168 fruK]
   note: natural substrates
   ids: KEGG R03236; MetaCyc TAGAKIN-RXN; SABIO-RK 3059; BRENDA BR47754
4. D-tagatose 1,6-bisphosphate = glycerone phosphate + D-glyceraldehyde 3-phosphate
   enzyme: fructose-bisphosphate aldolase (EC 4.1.2.13) [Homo sapiens ALDOA, ALDOB, ALDOC; Mus musculus Aldoa, Aldob, Aldoc; Saccharomyces cerevisiae S288C FBA1; Escherichia coli K-12 fbaB, fbaA; Arabidopsis thaliana FBA4, FBA5, FBA6, FBA7, FBA8, FBA1, FBA2, FBA3; Bacillus subtilis subsp. subtilis str. 168 fbaA]; tagatose-bisphosphate aldolase (EC 4.1.2.40) [Escherichia coli K-12 gatY, kbaY]
   note: natural substrates
   ids: KEGG R01069; MetaCyc TAGAALDOL-RXN; SABIO-RK 1339; BRENDA BR372
Gene names in square brackets are Swiss-Prot proteins with that EC number.